Relations of Homo sapiens MMUT in Comparative Toxicogenomics Database, through Pathway Commons
Pathway Commons computed the links between genes from records about chemicals. Many just mean that two genes share a chemical or a treatment in the cited papers.

MMUT is affected by 17beta-estradiol [PMID 23019147]; 2-methylcholine [PMID 21179406]; 4,4'-sulfonyldiphenol [PMID 34186270]; Bisphenol B [PMID 34186270]; CGP 52608 [PMID 28238834]; Lactic Acid [PMID 30851411]; O-methyleugenol [PMID 32234424]; Resveratrol [PMID 18089832, 23557933]; Selenium [PMID 19244175]; adefovir [PMID 19199343, 19427250]; aflatoxin B1 [PMID 19770486, 22100608, 27153756]; aristolochic acid A [PMID 33212167]; atazanavir sulfate [PMID 33819548]; benzo[a]pyrene [PMID 32234424]; bisphenol A [PMID 34186270]; cadmium atom [PMID 35301059]; calcitriol [PMID 16002434]; chenodeoxycholic acid [PMID 33819548]; cisplatin [PMID 19199343, 19427250, 27594783]; copper(II) sulfate [PMID 19549813]; cyclosporin A [PMID 20106945, 33819548]; deoxycholic acid [PMID 33819548]; deoxynivalenol [PMID 33890134]; dicrotophos [PMID 28302478]; doxorubicin [PMID 26873546, 29803840].
MMUT is affected by ethyl methanesulfonate [PMID 23649840]; geneticin [PMID 19427250]; glycochenodeoxycholic acid [PMID 33819548]; glycocholic acid [PMID 33819548]; glycodeoxycholic acid [PMID 33819548]; hydrogen peroxide [PMID 20044591]; ivermectin [PMID 32959892]; methyl methanesulfonate [PMID 23649840]; nefazodone [PMID 33819548]; paracetamol [PMID 29067470, 33819548]; perfluorononanoic acid [PMID 32588087]; silicon dioxide [PMID 25895662]; tartrazine [PMID 33819548]; valproic acid [PMID 17292431, 19101580, 25979313, 29154799]; zidovudine [PMID 19199343, 19427250].
MMUT is in a complex with RORA.